Compound: NDP-D-mannose
KEGG compound C21314

Properties:
- Formula: C11H21O15P2R

Reactions:
- D-Mannose 1-phosphate <=> NDP-D-mannose (R11429)
- NDP-D-mannose <=> NDP-4-oxo-6-deoxy-D-mannose (R11430)

Pathways:
- Biosynthesis of enediyne antibiotics (map01059)
- Biosynthesis of secondary metabolites (map01110)

Cross-references:
- PubChem: 319902561
